MNXR169797: reaction in the MetaNetX namespace

Reaction: 12-octadecanoyloxy-octadecanoate + H2O = H(+) + octadecanoate + 12-hydroxyoctadecanoate
Mass and charge balanced.
Compounds:
- 12-octadecanoyloxy-octadecanoate (MNXM163112; chebi:136330), C36H69O4, charge -1, SMILES CCCCCCCCCCCCCCCCCC(=O)OC(CCCCCC)CCCCCCCCCCC(=O)[O-]
- H2O (WATER; mnx:WATER), H2O, charge 0, SMILES [H]O[H]
- H(+) (MNXM1; mnx:PROTON), H, charge 1, SMILES [H+]
- octadecanoate (MNXM236; chebi:25629), C18H35O2, charge -1, SMILES CCCCCCCCCCCCCCCCCC(=O)[O-]
- 12-hydroxyoctadecanoate (MNXM97643; chebi:84201), C18H35O3, charge -1, SMILES CCCCCCC(O)CCCCCCCCCCC(=O)[O-]

The same reaction in each source database:
- Rhea 52080: 12-octadecanoyloxy-octadecanoate + H2O = 12-hydroxyoctadecanoate + octadecanoate + H(+)
